MNXR196420: reaction in the MetaNetX namespace

Reaction: 2-aminobut-2-enoate (MNXM1368150) = 2-iminobutanoate (MNXM145836)
Mass and charge balanced.
Compounds:
- 2-aminobut-2-enoate (MNXM1368150; chebi:48306), C4H7NO2, charge 0, SMILES CC=C([NH3+])C(=O)[O-]
- 2-iminobutanoate (MNXM145836; chebi:76545), C4H7NO2, charge 0, SMILES CCC(=[NH2+])C(=O)[O-]

The same reaction in each source database:
- Rhea 39967: 2-aminobut-2-enoate = 2-iminobutanoate
